# ACP4
Organism: Homo sapiens
Identifier: Q9BZG2
Protein name: Testicular acid phosphatase

Regulation collected from pathway and interaction resources:
AR (Androgen receptor) regulates transcription of ACP4 [HTRIdb; PMID 20610535]

Intercellular roles and location: adhesion, cell adhesion, cell surface, cell surface enzyme, intracellular, plasma membrane, plasma membrane transmembrane, transmembrane, transmembrane predicted